Pathway figure: PPy@Fe3O4 nanoparticles inhibit the proliferation and metastasis of CRC via suppressing the NFKB signaling pathway and promoting ferroptosis
Paper: PPy@Fe3O4 nanoparticles inhibit the proliferation and metastasis of CRC via suppressing the NF-κB signaling pathway and promoting ferroptosis. Zhilong Yu, et al. Front Bioeng Biotechnol. 2022;10:1001994. PMC9513590, F1

Caption: Scheme of the synthesis process and therapeutic mechanism of PPy@Fe3O4 NPs.
